Organism: Citrobacter koseri ATCC BAA-895
Source: RegPrecise 3
Regulator type: Transcription factor
Regulation mode: repressor
Size: 11 genes in 8 operons
Method: comparative genomics reconstruction; positions are relative to the first gene's start codon

Regulated operons:
Operon hmp
  Site: GATGTATTTGACATACATC at -47 (score 5.5)
  hmp (CKO_00235): Flavohemoprotein (Hemoglobin-like protein) (Flavohemoglobin) (Nitric oxide dioxygenase) (EC 1.14.12.17)
Operon hcp-hcr
  Site: CATGTATATTAAATATAAC at -1 (score 5.7)
  hcp (CKO_02206): Hydroxylamine reductase (EC 1.7.-.-)
  hcr (CKO_02207): NADH oxidoreductase hcr (EC 1.-.-.-)
Operon tehB2
  Site: GATGTATATTAAATACATC at -48 (score 5.9)
  tehB2 (CKO_01186): tellurite resistance-like protein TehB2
Operon tehA-tehB
  Site: AATGCATTTAAAATATACT at -35 (score 5.6)
  tehA (CKO_01466): Tellurite resistance protein TehA
  tehB (CKO_01467): Tellurite resistance protein TehB
Operon dnrN
  Site: GATGTATTTAAAATACATC at -47 (score 6.2)
  dnrN (CKO_03623): Nitric oxide-dependent regulator DnrN or NorA
Operon nrfA
  Site: GTGGTATTTTACATGCACT at -170 (score 4.3)
  nrfA (CKO_03814): Nitrite reductase, cytochrome c(552)
Operon yeaR-yoaG
  Site: ATGGTATTTAAAACACATC at -224 (score 4.6)
  yeaR (CKO_01824): uncharacterized protein/domain, possibly involved in tellurite resistance
  yoaG (CKO_01823): uncharacterized protein/domain, possibly involved in tellurite resistance
Operon grxD
  Site: GAGATATTTAGAATGCAAC at -134 (score 4.3)
  grxD (CKO_01665): Probable monothiol glutaredoxin ydhD

Regulon: NsrR regulon
Biological process: Nitrosative stress response
Effector: Nitric oxide
Regulator family: Rrf2
Regulator locus tag: CKO_03654
Regulog: NsrR - Enterobacteriales
